# Disease Exacerbation
Organism: Homo sapiens
Source: DisGeNet, disease

Members (137):
ABCA13, ABCA7, ABCB1, ABCB4, ABCC1, ABCC11, ABCC6, ABCD4, ABCF1, ABCF2, ABT1, ACAD8, ALDH7A1, AMFR, APEX1, APOE, ARFGAP2, ARG2, ATF2, ATP7B, BCL2, BMI1, BOP1, CAT, CCNE1, CCT7, CD274, CDH1, CDH2, CDKL2, CGA, CHEK2, CLCN3, CLN3, CNPY2, COPS7A, CPSF1, CSTA, CTNNB1, CTSB, CTSC, CYP2A6, DDB1, DPAGT1, EDNRA, EGF, EGFR, EPHA2, ERBB2, ERBB3
ESR1, EXOSC5, FAM168A, FGF2, FKBP2, FLT1, GJA1, GSTP1, HIKESHI, HNRNPL, HRAS, IDH3B, IL1A, IL1RAP, ING1, KDM1A, KEAP1, KLK3, M6PR, MMP2, MRPL13, MRPS11, MRPS18B, MYC, NAXD, NBAS, NDUFA2, NDUFS1, NDUFV1, NOP56, PA2G4, PDHA1, PHB1, PIK3CA, PLPP1, POLR3K, PPP2R1A, PRDX3, PRDX4, PREP, PRKAB1, PRPF19, PTEN, PTOV1, PTPA, PTPRF, PUS1, RAD23A, RANBP10, RAP1GAP
RCHY1, RIGI, RPL13, RPL15, RPL18, RPS15, RPS19, RPS21, RPS26, RPS6, RRM1, RRP9, RXRB, SERBP1, SNRPB, SNX5, SOD2, SOD3, SREBF2, STAT1, SUCLG1, SYMPK, TAF15, TERT, TMEM63A, TOP2A, TRAP1, TXNIP, UBXN1, URM1, VEGFB, WDR46, XPC, YY1, ZEB1, ZEB2, ZNF593